MNXR146471: CMP-N-acetylneuraminate-beta-galactosamide-alpha-2,3-sialyltransferase, Golgi apparatus

Reaction: CMP + GT1b = CMP-N-acetyl-beta-neuraminate + GD1b
Not balanced or not checked.
Compounds:
- CMP (MNXM1103302; chebi:60377), C9H12N3O8P, charge -2, SMILES NC1=NC(=O)N([C@@H]2O[C@H](COP(=O)([O-])[O-])[C@@H](O)[C@H]2O)C=C1
- GT1b (MNXM732823; biggM:gt1b_cho)
- CMP-N-acetyl-beta-neuraminate (MNXM1103953; chebi:57812), C20H29N4O16P, charge -2, SMILES CC(=O)N[C@H]1[C@H]([C@H](O)[C@H](O)CO)O[C@](OP(=O)([O-])OC[C@H]2O[C@@H](N3C=CC(N)=NC3=O)[C@H](O)[C@@H]2O)(C(=O)[O-])C[C@@H]1O
- GD1b (MNXM727123; biggM:gd1b_cho)
EC numbers: 2.4.99.4 (Transferred entry: 2.4.3.4)

The same reaction in each source database:
- BiGG ST3GAL23g_cho (CMP-N-acetylneuraminate-beta-galactosamide-alpha-2,3-sialyltransferase, Golgi apparatus): H+ + CMP C9H12N3O8P + GT1b = CMP-N-acetylneuraminate + GD1b
